Relations of Homo sapiens MIR6801 in Comparative Toxicogenomics Database, through Pathway Commons

MIR6801 is affected by sodium arsenite [PMID 29207610].